Cathinone <=> D-Cathine
KEGG reaction R08464

## Equation
Cathinone <=> D-Cathine

## Compounds
* D-Cathine (C08300, C9H13NO)
* Cathinone (C08301, C9H11NO)

## Substrate-product pairs
* D-Cathine / Cathinone (RC01681)

## Pathways
* Biosynthesis of various alkaloids (map00996)
* Metabolic pathways (map01100)

## Comment
* oxidoreduction
* incomplete reaction
